Pathway figure: Neuroprotective effects of NPY in PD
Paper: The Emerging Role of Neuropeptides in Parkinson’s Disease. Yanan Zheng, et al. Front Aging Neurosci. 2021;13:646726. PMC7982480, F2
Text mining of the figure suggests these Homo sapiens genes: NPY, IL1B, CASP1, CASP2, CASP8, CASP9, CASP14, CASP12, CASP3, CASP4, CASP5, CASP6, CASP7, CASP10, MAPK3, MAPK1, AKT2, AKT3, AKT1, HSPA5

Caption: Potential neuroprotective effects of NPY in PD. NPY may be exerting its neuroprotective effect by directly acting on DA cells via Y2 receptor. NPY activates the ERK and Akt pathways, and inhibits ER stress–induced neuronal cell death by activating the PI3K-XBP1s-Gip78/BiP pathway. NPY treatment also inhibits apoptosis by suppressing the activation of caspase-3 and -4. Additionally, NPY prevents the activation of microglia and the production of NO and IL-1β. NPY, neuropeptide Y; ERK1/2, extracellular signal-regulated kinase 1/2; ER, endoplasmic reticulum; NO, nitric oxide; IL-1β, interleukin-1β. The red line is inhibition and the black line is activation.
